Reaction: NADP(+) (MNXM5) + Ferredoxin (reduced) 2[4Fe-4S] (MNXM96998) = NADPH (MNXM738702) + Ferredoxin (oxidized) 2[4Fe-4S] (MNXM96997)
Not balanced or not checked.

The same reaction in each source database:
- BiGG: H+ + Nicotinamide adenine dinucleotide phosphate - reduced + Ferredoxin (oxidized) 2[4Fe-4S] = Nicotinamide adenine dinucleotide phosphate + Ferredoxin (reduced) 2[4Fe-4S]

Names: FRDNPRr NADP

Source identifiers: BiGG FRDNPRr_NADP
MetaNetX MNXR157470
